Clomocycline Anti-Bacterial Action Pathway (SMP0125060, PW126593)

Organism: Homo sapiens
Category: Metabolite Pathway / Drug Action

Compounds and other labels in the diagram
Clomocycline

Summary
Clomocycline is a tetracycline used to treat bacterial infections. It is used for the treatment and management of Brucellosis, mycoplasma infection, acne vulgaris, chlamydial infection; chronic bronchitis. Clomocycline inhibits cell growth by inhibiting translation. It binds to the 30S ribosomal subunit and prevents the amino-acyl tRNA from binding to the A site of the ribosome. The binding is reversible in nature. Clomocycline is lipophilic and can easily pass through the cell membrane or passively diffuses through porin channels in the bacterial membrane.

References
PMID 32491698